TLR signaling and proposed model for DMF-mediated impairment of DC maturation
Dimethyl Fumarate Inhibits Dendritic Cell Maturation via Nuclear Factor κB (NF-κB) and Extracellular Signal-regulated Kinase 1 and 2 (ERK1/2) and Mitogen Stress-activated Kinase 1 (MSK1) Signaling. Haiyan Peng, et al. J Biol Chem. 2012 Aug 10;287(33):28017-28026. PMC3431702, FIGURE 7

TLR signaling and proposed model for DMF-mediated impairment of DC maturation. All TLR signaling (except TLR3) events recruit the adaptor MyD88, followed by the interleukin-1 receptor-associated kinase (IRAK) family of protein kinases, leading to TNF receptor-associated factor-6 (TRAF6) activation followed by NF-κB activation. In addition to MyD88-dependent pathway, MyD88-independent (TIR domain-containing adapter-inducing interferon-β (TRIF)-dependent) pathway is utilized in TLR3/4 signaling. TLR3/4 recruit the adaptor TRIF, which can subsequently lead to activation of interferon regulatory factor 3 (IRF3). IRF3 then translocates into the nucleus and transcribes target genes, e.g. TNF-α. TNF-α binds to the TNF receptor and induces delayed NF-κB activation. In our study, we show that DMF suppresses p65 phosphorylation and nuclear localization (Point 1). p65 activation is further reduced by DMF-mediated MSK1 reduction (Point 2), which results in decreased phosphorylation of p65 at serine 276 (Point 3) and histone-3 at serine 10 (Point 4). IKKϵ, IκB kinase ϵ. TAK1, TGF-β activated kinase-1, TBK1, TANK-binding kinase-1.

Possible Homo sapiens genes, matched automatically to the figure's text: TLR4, TLR1, TLR2, TLR6, TLR5, MYD88, TLR7, TLR3, IRAK1, TRAF6, TNF, TBK1, IRF3
